Relations of Homo sapiens acryloyl-CoA(4-) in Recon X, through Pathway Commons
These relations were computed from reaction records, so a cited paper may support only one of the underlying steps.

acryloyl-CoA(4-) is produced from FAD [PMID 2565344, 3035565, 7698750, 8276399, 12359132, 12359260 and 1 more]; coenzyme Q10 [PMID 3597357, 4062874, 10502673]; propionyl-CoA(4-) [PMID 2565344, 3035565, 3597357, 4062874, 7698750, 8276399 and 4 more].
acryloyl-CoA(4-) is used to produce 3-hydroxypropanoyl-CoA(4-) [PMID 8188243, 8824301].